zotepine
Type: chemical
Organism: Homo sapiens
Identifier: CHEBI:32316

Targets:
zotepine (chemical) down-regulates the activity of ADRA2B by chemical inhibition. PMID 8935801
zotepine (chemical) down-regulates the activity of DRD2 by chemical inhibition. PMID 8935801
zotepine (chemical) down-regulates the activity of DRD3 by chemical inhibition. PMID 8935801
zotepine (chemical) down-regulates the activity of DRD4 by chemical inhibition. PMID 8935801
zotepine (chemical) down-regulates the activity of HRH1 by chemical inhibition. PMID 8935801
zotepine (chemical) down-regulates the activity of HTR1A by chemical inhibition. PMID 8935801
zotepine (chemical) down-regulates the activity of HTR1B by chemical inhibition. PMID 8935801
zotepine (chemical) down-regulates the activity of HTR1D by chemical inhibition. PMID 8935801
zotepine (chemical) down-regulates the activity of HTR1E by chemical inhibition. PMID 8935801
zotepine (chemical) down-regulates the activity of HTR2A by chemical inhibition. PMID 8935801
zotepine (chemical) down-regulates the activity of SLC6A2 by chemical inhibition. PMID 20223878
zotepine (chemical) down-regulates the activity of SLC6A4 by chemical inhibition. PMID 20223878